# upadacitinib
Type: synthetic organic, approved drug

Targets:
1. Janus kinase 1 [JAK1] (inhibitor, inhibition, selective; pIC50 8.5; human)
2. Janus kinase 1 [JAK1] (inhibitor, inhibition, selective; pIC50 7.4; human)
3. Janus kinase 2 [JAK2] (inhibitor, inhibition; pIC50 6.9; human)
4. Janus kinase 3 [JAK3] (inhibitor, inhibition; pIC50 5.6; human)
5. tyrosine kinase 2 [TYK2] (inhibitor, inhibition; pIC50 5.3; human)